IL18: innate immunity interactions
Curated in InnateDB. Organism: Homo sapiens.

CASP1 interacts with IL18 (physical association). anti bait coimmunoprecipitation, neuroblast, neuroblastoma cell line, PMID 15326478
Cleavage reaction involving CASP1 and IL18 (cleavage; CASP1 as enzyme, IL18 as enzyme target). protease assay, PMID 9121587; protease assay, PMID 9334240
Cleavage reaction involving CASP1 and IL18 (protein cleavage; CASP1 as enzyme, IL18 as enzyme target). protease assay, neuroblast, neuroblastoma cell line, PMID 15326478; protease assay, PMID 22270365
Cleavage reaction involving CASP3 and IL18 (cleavage; CASP3 as enzyme, IL18 as enzyme target). protease assay, PMID 9334240
Cleavage reaction involving CASP4 and IL18 (cleavage; CASP4 as enzyme, IL18 as enzyme target). protease assay, PMID 9121587
Cleavage reaction involving CASP4 and IL18 (protein cleavage; CASP4 as enzyme, IL18 as enzyme target). protease assay, neuroblast, neuroblastoma cell line, PMID 15326478
Cleavage reaction involving CASP5 and IL18 (cleavage; CASP5 as enzyme, IL18 as enzyme target). protease assay, PMID 9121587
Cleavage reaction involving IL18 and PRTN3 (protein cleavage; PRTN3 as enzyme, IL18 as enzyme target). protease assay, PMID 22270365
IL18 interacts with Il18bp (physical association). protein cross-linking with a bifunctional reagent, PMID 10094485
IL18BP interacts with IL18 (physical association). comigration in sds page, PMID 11907126; protein cross-linking with a bifunctional reagent, PMID 12381835; surface plasmon resonance, PMID 11278524; surface plasmon resonance, PMID 10655506; protein cross-linking with a bifunctional reagent, PMID 10023777; protein cross-linking with a bifunctional reagent, PMID 10094485; unspecified method, PMID 18203261
IL18R1 interacts with IL18 (physical association). biochemical, PMID 9325300; competition binding, lymphoma cell, PMID 9325300; pull down, PMID 12096920